Organism: Bacillus cereus (strain AH187)

Sub-pathway: L-histidine from 5-phospho-alpha-D-ribose 1-diphosphate
Step 1 of 9: ATP phosphoribosyltransferase, gene hisG (BCAH187_A1564), UniProt B7HKC9, EC 2.4.2.17
  1-(5-phospho-beta-D-ribosyl)-ATP + diphosphate = 5-phospho-alpha-D-ribose 1-diphosphate + ATP [RHEA:18473]
  Location: Cytoplasm
  Evidence for the pathway: by sequence model
Step 1 of 9: ATP phosphoribosyltransferase regulatory subunit, gene hisZ (BCAH187_A1563), UniProt B7HKC8
  Location: Cytoplasm
  Function: Required for the first step of histidine biosynthesis. May allow the feedback regulation of ATP phosphoribosyltransferase activity by histidine.
  Evidence for the pathway: by sequence model
Step 2 of 9: Phosphoribosyl-ATP pyrophosphatase, gene hisE (BCAH187_A1571), UniProt B7HKD6, EC 3.6.1.31
  1-(5-phospho-beta-D-ribosyl)-ATP + H2O = 1-(5-phospho-beta-D-ribosyl)-5'-AMP + diphosphate + H(+) [RHEA:22828]
  Location: Cytoplasm
  Evidence for the pathway: by sequence model
Step 3 of 9: Phosphoribosyl-AMP cyclohydrolase, gene hisI (BCAH187_A1570), UniProt B7HKD5, EC 3.5.4.19
  1-(5-phospho-beta-D-ribosyl)-5'-AMP + H2O = 1-(5-phospho-beta-D-ribosyl)-5-[(5-phospho-beta-D-ribosylamino)methylideneamino]imidazole-4-carboxamide [RHEA:20049]
  Cofactors: Mg(2+), Zn(2+)
  Location: Cytoplasm
  Function: Catalyzes the hydrolysis of the adenine ring of phosphoribosyl-AMP.
  Evidence for the pathway: by sequence model
Step 4 of 9: 1-(5-phosphoribosyl)-5-[(5-phosphoribosylamino)methylideneamino] imidazole-4-carboxamide isomerase, gene hisA (BCAH187_A1568), UniProt B7HKD3, EC 5.3.1.16
  1-(5-phospho-beta-D-ribosyl)-5-[(5-phospho-beta-D-ribosylamino)methylideneamino]imidazole-4-carboxamide = 5-[(5-phospho-1-deoxy-D-ribulos-1-ylimino)methylamino]-1-(5-phospho-beta-D-ribosyl)imidazole-4-carboxamide [RHEA:15469]
  Location: Cytoplasm
  Evidence for the pathway: by sequence model
Step 5 of 9: Imidazole glycerol phosphate synthase subunit HisF, gene hisF (BCAH187_A1569), UniProt B7HKD4, EC 4.3.2.10
  5-[(5-phospho-1-deoxy-D-ribulos-1-ylimino)methylamino]-1-(5-phospho-beta-D-ribosyl)imidazole-4-carboxamide + L-glutamine = D-erythro-1-(imidazol-4-yl)glycerol 3-phosphate + 5-amino-1-(5-phospho-beta-D-ribosyl)imidazole-4-carboxamide + L-glutamate + H(+) [RHEA:24793]
  Location: Cytoplasm
  Function: IGPS catalyzes the conversion of PRFAR and glutamine to IGP, AICAR and glutamate. The HisF subunit catalyzes the cyclization activity that produces IGP and AICAR from PRFAR using the ammonia provided by the HisH subunit.
  Evidence for the pathway: by sequence model
Step 5 of 9: Imidazole glycerol phosphate synthase subunit HisH, gene hisH (BCAH187_A1567), UniProt B7HKD2, EC 4.3.2.10, 3.5.1.2
  5-[(5-phospho-1-deoxy-D-ribulos-1-ylimino)methylamino]-1-(5-phospho-beta-D-ribosyl)imidazole-4-carboxamide + L-glutamine = D-erythro-1-(imidazol-4-yl)glycerol 3-phosphate + 5-amino-1-(5-phospho-beta-D-ribosyl)imidazole-4-carboxamide + L-glutamate + H(+) [RHEA:24793]
  L-glutamine + H2O = L-glutamate + NH4(+) [RHEA:15889]
  Location: Cytoplasm
  Function: IGPS catalyzes the conversion of PRFAR and glutamine to IGP, AICAR and glutamate. The HisH subunit catalyzes the hydrolysis of glutamine to glutamate and ammonia as part of the synthesis of IGP and AICAR. The resulting ammonia molecule is channeled to the active site of HisF.
  Evidence for the pathway: by sequence model
Step 6 of 9: Imidazoleglycerol-phosphate dehydratase, gene hisB (BCAH187_A1566), UniProt B7HKD1, EC 4.2.1.19
  D-erythro-1-(imidazol-4-yl)glycerol 3-phosphate = 3-(imidazol-4-yl)-2-oxopropyl phosphate + H2O [RHEA:11040]
  Location: Cytoplasm
  Evidence for the pathway: by sequence model

Pathway: L-histidine biosynthesis (amino-acid biosynthesis) in Bacillus cereus (strain AH187).
